Curated chemical-gene interactions, Comparative Toxicogenomics Database
Organism: Rattus norvegicus

The compound results in decreased activity of protein:
- Pgd (PMID 15558954)

Compound: ceftazidime monobactam (MeSH C041078)
